MNXR192742: reaction in the MetaNetX namespace

Reaction: (6E)-8-methylnon-6-enoyl-CoA = 8-Methyl-6-nonenoic acid
Not balanced or not checked.

The same reaction in each source database:
- KEGG R12628: 8-Methyl-6-nonenoic acid <=> (6E)-8-Methylnon-6-enoyl-CoA
